Pathway: glycolysis
Organism: Sodalis glossinidius (strain morsitans)

Class: Carbohydrate degradation

Sub-pathway: D-glyceraldehyde 3-phosphate and glycerone phosphate from D-glucose
Step 2 of 4: Glucose-6-phosphate isomerase, gene pgi (SG2146), UniProt Q2NR04, EC 5.3.1.9
  alpha-D-glucose 6-phosphate = beta-D-fructose 6-phosphate [RHEA:11816]
  Location: Cytoplasm
  Evidence for the pathway: by sequence model
Step 3 of 4: ATP-dependent 6-phosphofructokinase, gene pfkA (SG2178), UniProt Q2NQX2, EC 2.7.1.11
  beta-D-fructose 6-phosphate + ATP = beta-D-fructose 1,6-bisphosphate + ADP + H(+) [RHEA:16109]
  Cofactors: Mg(2+)
  Regulation: Allosterically activated by ADP and other diphosphonucleosides, and allosterically inhibited by phosphoenolpyruvate.
  Location: Cytoplasm
  Function: Catalyzes the phosphorylation of D-fructose 6-phosphate to fructose 1,6-bisphosphate by ATP, the first committing step of glycolysis.
  Evidence for the pathway: by sequence model

Sub-pathway: D-glyceraldehyde 3-phosphate from glycerone phosphate
Step 1 of 1: Triosephosphate isomerase, gene tpiA (SG2176), UniProt Q2NQX4, EC 5.3.1.1
  D-glyceraldehyde 3-phosphate = dihydroxyacetone phosphate [RHEA:18585]
  Location: Cytoplasm
  Function: Involved in the gluconeogenesis. Catalyzes stereospecifically the conversion of dihydroxyacetone phosphate (DHAP) to D-glyceraldehyde-3-phosphate (G3P).
  Evidence for the pathway: by sequence model

Sub-pathway: pyruvate from D-glyceraldehyde 3-phosphate
Step 2 of 5: Phosphoglycerate kinase, gene pgk (SG2015), UniProt Q2NRD5, EC 2.7.2.3
  (2R)-3-phosphoglycerate + ATP = (2R)-3-phospho-glyceroyl phosphate + ADP [RHEA:14801]
  Location: Cytoplasm
  Evidence for the pathway: by sequence model
Step 3 of 5: 2,3-bisphosphoglycerate-dependent phosphoglycerate mutase, gene gpmA (SG0894), UniProt Q2NUK6, EC 5.4.2.11
  (2R)-2-phosphoglycerate = (2R)-3-phosphoglycerate [RHEA:15901]
  Function: Catalyzes the interconversion of 2-phosphoglycerate and 3-phosphoglycerate.
  Evidence for the pathway: by sequence model
Step 4 of 5: Enolase, gene eno (SG0513), UniProt Q2NVN7, EC 4.2.1.11
  (2R)-2-phosphoglycerate = phosphoenolpyruvate + H2O [RHEA:10164]
  Cofactors: Mg(2+)
  Location: Cytoplasm. Secreted. Cell surface
  Function: Catalyzes the reversible conversion of 2-phosphoglycerate (2-PG) into phosphoenolpyruvate (PEP). It is essential for the degradation of carbohydrates via glycolysis.
  Evidence for the pathway: by sequence model
